# trans-dodec-2-enoyl-CoA(4-)
Type: small molecule
Organism: Homo sapiens
Identifier: CHEBI:57330

Targets:
1. trans-dodec-2-enoyl-CoA(4-) (small molecule) up-regulates the quantity of (S)-3-hydroxylauroyl-CoA (small molecule) as its precursor. PMID 40804397